MNXR170048: tRNA-dihydrouridine(16/17) synthase [NAD(P)(+)]

Reaction: 5,6-dihydrouridine(16) in tRNA (MNXM1090669) + NAD(+) (MNXM8) = uridine(16) in tRNA (MNXM1090670) + NADH (MNXM10)
Not balanced or not checked.
Compounds:
- 5,6-dihydrouridine(16) in tRNA (MNXM1090669; rheaG:13543)
- NAD(+) (MNXM8; chebi:57540), C21H26N7O14P2, charge -1, SMILES NC(=O)C1=CC=C[N+]([C@@H]2O[C@H](COP(=O)([O-])OP(=O)([O-])OC[C@H]3O[C@@H](N4C=NC5=C4N=CN=C5N)[C@H](O)[C@@H]3O)[C@@H](O)[C@H]2O)=C1
- uridine(16) in tRNA (MNXM1090670; rheaG:13544)
- NADH (MNXM10; chebi:57945), C21H27N7O14P2, charge -2, SMILES NC(=O)C1=CN([C@@H]2O[C@H](COP(=O)([O-])OP(=O)([O-])OC[C@H]3O[C@@H](N4C=NC5=C4N=CN=C5N)[C@H](O)[C@@H]3O)[C@@H](O)[C@H]2O)C=CC1
EC numbers: 1.3.1.88 (tRNA-dihydrouridine(16/17) synthase [NAD(P)(+)])

The same reaction in each source database:
- Rhea 53380: 5,6-dihydrouridine(16) in tRNA + NAD(+) = uridine(16) in tRNA + NADH + H(+)
